Relations of Homo sapiens DPYS in Comparative Toxicogenomics Database, through Pathway Commons
This database curates links between chemicals and genes. Its gene-to-gene pairs are inferred by rule, often only because both genes are linked to the same chemical, so the cited papers may not show a direct effect.

DPYS is affected by 4,4'-sulfonyldiphenol [PMID 31601247]; Aflatoxin B2 alpha [PMID 30157460]; CGP 52608 [PMID 28238834]; O-methyleugenol [PMID 32234424]; Rosiglitazone [PMID 25572481]; S-(1,2-dichlorovinyl)-L-cysteine [PMID 35811015]; aflatoxin B1 [PMID 19770486, 20106945, 22100608, 27153756]; benzo[a]pyrene [PMID 19770486, 22300585, 27901495, 30157460, 32234424]; bisphenol A [PMID 31601247]; cyclosporin A [PMID 19770486, 20106945]; diazinon [PMID 22964155]; hydrogen peroxide [PMID 20044591]; lipopolysaccharide [PMID 35811015]; paracetamol [PMID 18346771, 29067470]; perfluorononanoic acid [PMID 32588087]; sodium arsenite [PMID 28589171, 29301061, 29361514, 37682722]; sulindac [PMID 11906190]; testosterone [PMID 33359661]; troglitazone [PMID 25572481]; urethane [PMID 28818685]; valproic acid [PMID 29154799, 29501571].
DPYS is in a complex with RORA.